Reactions recorded in ECMDB (Escherichia coli K-12 MG1655)

Adenosine triphosphate + Inosine <=> ADP + Inosinic acid (R01131)
Inosinic acid + Pyrophosphate <=> Hypoxanthine + Phosphoribosyl pyrophosphate (R01132)
Deoxyadenosine monophosphate + Water => Deoxyadenosine + Phosphate (PMID 21988831)
Inosinic acid + Ammonia + NADP <=> Guanosine monophosphate + NADPH + Hydrogen ion (R01134)
Guanosine triphosphate + Inosinic acid + L-Aspartic acid <=> Guanosine diphosphate + Phosphate + Adenylsuccinic acid (R01135)
dATP + Pyruvic acid <=> dADP + Phosphoenolpyruvic acid (R01138)
Adenosine triphosphate + 2 D-Alanine <=> ADP + Phosphate + D-Alanyl-D-alanine (R01150)
Acetyl-CoA + Putrescine <=> Coenzyme A + N-Acetylputrescine (R01154)
Putrescine + alpha-Ketoglutarate <=> 4-Aminobutyraldehyde + L-Glutamate (R01155)
Agmatine + Water <=> Putrescine + Urea (R01157)
L-Histidinal + Water + NAD <=> L-Histidine + NADH + Hydrogen ion (R01163)
Butanal + Coenzyme A + NAD <=> Butanoyl-CoA + NADH + Hydrogen ion (R01172)
2'-Deoxyguanosine 5'-monophosphate + Water => Deoxyguanosine + Phosphate (PMID 21988831)
Butanoyl-CoA + FAD <=> FADH2 + Crotonoyl-CoA (R01175)
Acetyl-CoA + Butanoyl-CoA <=> Coenzyme A + 3-Oxohexanoyl-CoA (R01177)
Butanoyl-CoA + Acetic acid <=> Butyric acid + Acetyl-CoA (R01179)
Myo-inositol 1-phosphate + Water <=> Inositol + Phosphate (R01185)
D-Myo-inositol 4-phosphate + Water <=> Inositol + Phosphate (R01186)
1D-myo-Inositol 3-phosphate + Water <=> Inositol + Phosphate (R01187)
Galactinol + Water <=> Inositol + D-Galactose (R01194)
2 Reduced ferredoxin + Acetyl-CoA + Carbon dioxide + 2 Hydrogen ion + Oxidized ferredoxin <=> 2 Oxidized ferredoxin + Pyruvic acid + Coenzyme A + Reduced ferredoxin (R01196)
Adenosine triphosphate + N-Acetyl-D-glucosamine <=> ADP + N-Acetyl-D-Glucosamine 6-Phosphate (R01201)
Chitin + Water <=> N-Acetyl-D-glucosamine + Chitin (R01206)
2,3-Dihydroxyisovaleric acid <=> alpha-Ketoisovaleric acid + Water + a-Ketoisovaleric acid (R01209)
2-Isopropylmalic acid + Coenzyme A <=> Acetyl-CoA + alpha-Ketoisovaleric acid + Water (R01213)
L-Valine + Pyruvic acid <=> alpha-Ketoisovaleric acid + L-Alanine (R01215)
5,10-Methylene-THF + NADP <=> 5,10-Methenyltetrahydrofolate + NADPH (R01220)
Glycine + Tetrahydrofolic acid + NAD <=> 5,10-Methylene-THF + Ammonia + Carbon dioxide + NADH + Hydrogen ion (R01221)
5-Methyltetrahydrofolic acid + NADP <=> 5,10-Methylene-THF + NADPH + Hydrogen ion (R01224)
5,10-Methylene-THF + alpha-Ketoisovaleric acid + Water <=> Tetrahydrofolic acid + 2-Dehydropantoate (R01226)
Guanosine monophosphate + Water <=> Guanosine + Phosphate (R01227)
Adenosine triphosphate + Guanosine <=> ADP + Guanosine monophosphate (R01228)
5-Thymidylic acid + Water => Phosphate + Thymidine (PMID 21988831)
Guanosine monophosphate + Pyrophosphate <=> Guanine + Phosphoribosyl pyrophosphate (R01229)
Adenosine triphosphate + Xanthylic acid + Ammonia <=> Adenosine monophosphate + Pyrophosphate + Guanosine monophosphate (R01230)
Adenosine triphosphate + Xanthylic acid + L-Glutamine + Water <=> Adenosine monophosphate + Pyrophosphate + Guanosine monophosphate + L-Glutamate (R01231)
Adenine + Water <=> Hypoxanthine + Ammonia (R01244)
Adenosine + Water <=> Adenine + Ribose (R01245)
L-Proline + NAD <=> L-D-1-Pyrroline-5-carboxylic acid + NADH + Hydrogen ion (R01248)
L-Proline + NADP <=> L-D-1-Pyrroline-5-carboxylic acid + NADPH + Hydrogen ion (R01251)
L-Proline + Acceptor + Quinone <=> L-D-1-Pyrroline-5-carboxylic acid + Reduced acceptor + (S)-1-pyrroline-5-carboxylate + Hydroquinone (R01253)
L-Malic acid + FAD <=> FADH2 + Oxalacetic acid (R01257)
Glutathione + L-Amino acid <=> Cysteinylglycine + (5-L-Glutamyl)-L-amino acid (R01262)
Guanosine monophosphate + Water => Guanosine + Phosphate (PMID 21988831)
Niacinamide + Water <=> Nicotinic acid + Ammonia (R01268)
Adenosine triphosphate + Palmitic acid + Coenzyme A <=> Adenosine monophosphate + Palmityl-CoA + Pyrophosphate (R01280)
Cystathionine + Water <=> L-Homocysteine + Ammonia + Pyruvic acid (R01285)
L-Cystathionine + Water <=> L-Homocysteine + Ammonia + Pyruvic acid (R01286)
O-Succinyl-L-homoserine + Hydrogen sulfide <=> L-Homocysteine + Succinic acid (R01288)
S-Ribosyl-L-homocysteine <=> (4S)-4,5-Dihydroxypentan-2,3-dione + L-Homocysteine (R01291; PMID 22102590)
4-Hydroxybenzoic acid + Pyruvic acid <=> Chorismate (R01302)
Phosphatidylcholine + Water <=> 2-Acyl-sn-glycero-3-phosphocholine + Fatty acid (R01316)
Epimelibiose + Water <=> D-Mannose + D-Galactose (R01329)
Glycolaldehyde + NAD + Water <=> Glycolic acid + NADH + Hydrogen ion (R01333)
Phosphoglycolic acid + Water <=> Glycolic acid + Phosphate (R01334)
alpha-Amino acid + Water + Acceptor <=> 2-Oxo acid + Ammonia + Reduced acceptor (R01342)
Adenosine triphosphate + Propionic acid <=> ADP + Propanoyl phosphate (R01353)
Adenosine triphosphate + Propionic acid <=> Pyrophosphate + Propinol adenylate (R01354)
Acetoacetyl-CoA + Acetic acid <=> Acetoacetic acid + Acetyl-CoA (R01359)
Prephenate <=> Phenylpyruvic acid + Water + Carbon dioxide (R01373)